A drug

Properties:
* Formula: C7H9N3O2S2
* Exact mass: 231.0136
* Mol weight: 231.30

Efficacy:
* Antibacterial, Folic acid biosynthesis inhibitor

Targets:
* dihydropteroate synthase

Pathways of the targets:
* Folate biosynthesis (ko00790)

Class:
* Antibacterial
* DG01787  Sulfonamide antibacterial
* DG01784  Short-acting sulfonamide

This drug is Sulfathiourea (INN).
KEGG drug D07239
Also called: Sulphathiourea

Classification:
* Anatomical Therapeutic Chemical (ATC) classification > J ANTIINFECTIVES FOR SYSTEMIC USE > J01 ANTIBACTERIALS FOR SYSTEMIC USE > J01E SULFONAMIDES AND TRIMETHOPRIM > J01EB Short-acting sulfonamides > J01EB08 Sulfathiourea
* Drug groups > Antibacterial > DG01787  Sulfonamide antibacterial > DG01784  Short-acting sulfonamide
* Antimicrobials > Antibacterials > Folic acid biosynthesis inhibitor > Short-acting sulfonamide

Comment:
* ATC code: J01EB08

Cross-references:
* CAS: 515-49-1
* PubChem: 51091577
* LigandBox: D07239
* NIKKAJI: J830C
